Relations of Homo sapiens UGDH in HumanCyc, through Pathway Commons
These relations were computed from reaction records, so a cited paper may support only one of the underlying steps.

UGDH catalyses a step that follows the step catalysed by GALE [PMID 9296457, 9737970, 9973283, 10801319, 11117433, 15044486 and 1 more]; SLC35D2 [PMID 1730575, 3093474, 9296457, 9737970, 10393322, 15082721 and 2 more]; UGP2 [PMID 5348606, 5427280, 8631325, 9119383, 9296457, 9737970 and 1 more].
UGDH catalyses a step that precedes the step catalysed by EXT1 [PMID 9620772, 9756849]; EXT2 [PMID 9620772, 9756849]; HAS1; HAS2 [PMID 8651928, 8798477, 8798544, 9083017, 9296457, 9737970 and 1 more]; HAS3 [PMID 8651928, 8798477, 8798544, 9083017, 9296457, 9737970 and 1 more]; UGT1A4 [PMID 1898728, 12433823, 14570768]; UGT1A8 [PMID 17875670]; UGT2B11 [PMID 1352209, 2249376, 8301571, 12433823, 14570768, 14680362].